alpha-L-fucoside fucohydrolase
KEGG reaction R03162

Equation
alpha-L-Fucoside + H2O <=> Alcohol + L-Fucose

Compounds
- H2O (C00001, H2O)
- Alcohol (C00069, HOR)
- L-Fucose (C01019, C6H12O5)
- alpha-L-Fucoside (C02475, C6H11O5R)

Substrate-product pairs
- Alcohol / alpha-L-Fucoside (RC00529)
- L-Fucose / alpha-L-Fucoside (RC00530)

Enzymes
- alpha-L-fucosidase (EC 3.2.1.51)

Cross-references
- RHEA: 12291
